Curated chemical-gene interactions, Comparative Toxicogenomics Database
Organism: Homo sapiens

The compound results in decreased expression of protein:
- BCL2, CCNB1, HPCAL1 (PMID 36617552)

The compound binds to protein:
- ACE2 (PMID 33609497)
- HRH1 (PMID 15482930)

The compound results in increased cleavage of protein:
- CASP3, PARP1 (PMID 36617552)

The compound results in decreased expression of mRNA:
- BCL2 (PMID 36617552)

The compound results in increased phosphorylation of protein:
- CDK1 (PMID 36617552)

The compound results in increased expression of protein:
- F3 (PMID 25569083)

The compound results in decreased myristoylation of protein:
- HPCAL1 (PMID 36617552)

The compound results in decreased activity of protein:
- KCNH2 (PMID 28551711)

The compound results in decreased phosphorylation of protein:
- RELA (PMID 36617552)

Interactions in context:
- ABCB1 protein results in increased export of the compound (PMID 12584158)
- the compound inhibits the reaction [ABCC2 protein results in increased export of Fosinopril] (PMID 22095822)
- [montelukast co-treated with the compound] results in decreased expression of CXCL8 protein (PMID 15061398)
- CYP2D6 protein affects the chemical synthesis of the compound (PMID 15932952)
- Ammonium Chloride inhibits the reaction [the compound results in increased degradation of HPCAL1 protein] (PMID 36617552)
- the compound results in decreased expression of and results in increased degradation of HPCAL1 protein (PMID 36617552)
- HPCAL1 protein affects the susceptibility to the compound (PMID 36617552)
- [montelukast co-treated with the compound] results in decreased expression of IL5 protein (PMID 15061398)
- [the compound co-treated with Loratadine] results in decreased activity of KCNH2 protein (PMID 29143966)
- [Ketoconazole co-treated with the compound co-treated with Loratadine] results in decreased activity of KCNH2 protein (PMID 29143966)
- [Ketoconazole co-treated with the compound] results in decreased activity of KCNH2 protein (PMID 29143966)
- the compound binds to and results in decreased activity of NMT1 protein (PMID 36617552)
- NMT1 protein affects the susceptibility to the compound (PMID 36617552)
- [the compound results in increased susceptibility to Sorafenib] which results in increased cleavage of PARP1 protein (PMID 36617552)
- [Sorafenib results in increased susceptibility to the compound] which results in increased cleavage of PARP1 protein (PMID 36617552)
- the compound inhibits the reaction [SLC22A2 protein results in increased uptake of 4-(4-dimethylaminostyryl)-1-methylpyridinium] (PMID 21599003)

Effects on cell and tissue processes:
- the compound results in increased apoptotic process, in Hepatocytes, Cell Line, Tumor (PMID 36617552)
- the compound results in increased apoptotic process, in Hep G2 Cells (PMID 36617552)
- the compound results in increased apoptotic process, in Hepatocytes, Tumor Cells, Cultured, Organoids (PMID 36617552)
- [the compound results in increased susceptibility to Sorafenib] which results in increased apoptotic process, in Hep G2 Cells (PMID 36617552)
- [the compound results in increased susceptibility to Sorafenib] which results in increased apoptotic process, in Hepatocytes, Cell Line, Tumor (PMID 36617552)
- [Sorafenib results in increased susceptibility to the compound] which affects apoptotic process, in Hep G2 Cells (PMID 36617552)
- [Sorafenib results in increased susceptibility to the compound] which results in increased apoptotic process, in Hepatocytes, Cell Line, Tumor (PMID 36617552)
- the compound results in decreased cell chemotaxis, in Hepatocytes, Cell Line, Tumor (PMID 36617552)
- the compound results in decreased cell chemotaxis, in Hep G2 Cells (PMID 36617552)
- RELA protein inhibits the reaction [the compound results in decreased cell chemotaxis], in Hepatocytes, Cell Line, Tumor (PMID 36617552)
- RELA protein inhibits the reaction [the compound results in decreased cell chemotaxis], in Hep G2 Cells (PMID 36617552)
- the compound results in decreased cell migration, in Hepatocytes, Cell Line, Tumor (PMID 36617552)
- the compound results in decreased cell migration, in Hep G2 Cells (PMID 36617552)
- RELA protein inhibits the reaction [the compound results in decreased cell migration], in Hepatocytes, Cell Line, Tumor (PMID 36617552)
- RELA protein inhibits the reaction [the compound results in decreased cell migration], in Hep G2 Cells (PMID 36617552)
- the compound results in decreased cell population proliferation, in Hep G2 Cells (PMID 36617552)
- the compound results in decreased cell population proliferation, in Hepatocytes, Cell Line, Tumor (PMID 36617552)
- the compound results in decreased cell population proliferation, in Hepatocytes, Tumor Cells, Cultured, Organoids (PMID 36617552)
- [the compound results in increased susceptibility to Sorafenib] which results in decreased cell population proliferation, in Hep G2 Cells (PMID 36617552)
- [the compound results in increased susceptibility to Sorafenib] which results in decreased cell population proliferation, in Hepatocytes, Cell Line, Tumor (PMID 36617552)
- [Sorafenib results in increased susceptibility to the compound] which results in decreased cell population proliferation, in Hep G2 Cells (PMID 36617552)
- [Sorafenib results in increased susceptibility to the compound] which results in decreased cell population proliferation, in Hepatocytes, Cell Line, Tumor (PMID 36617552)
- the compound results in decreased cellular metabolic process, in Hep G2 Cells (PMID 36617552)
- the compound results in decreased cellular metabolic process, in Hepatocytes, Cell Line, Tumor (PMID 36617552)
- the compound results in decreased cellular metabolic process, in Hepatocytes, Tumor Cells, Cultured, Organoids (PMID 36617552)
- [the compound results in increased susceptibility to Sorafenib] which results in decreased cellular metabolic process, in Hep G2 Cells (PMID 36617552)
- [the compound results in increased susceptibility to Sorafenib] which results in decreased cellular metabolic process, in Hepatocytes, Cell Line, Tumor (PMID 36617552)
- NMT1 protein affects the reaction [the compound results in decreased cellular metabolic process], in Hep G2 Cells (PMID 36617552)
- NMT1 protein affects the reaction [the compound results in decreased cellular metabolic process], in Hepatocytes, Cell Line, Tumor (PMID 36617552)
- RELA protein inhibits the reaction [the compound results in decreased cellular metabolic process], in Hepatocytes, Cell Line, Tumor (PMID 36617552)
- RELA protein inhibits the reaction [the compound results in decreased cellular metabolic process], in Hep G2 Cells (PMID 36617552)
- [Sorafenib results in increased susceptibility to the compound] which results in decreased cellular metabolic process, in Hep G2 Cells (PMID 36617552)
- [Sorafenib results in increased susceptibility to the compound] which results in decreased cellular metabolic process, in Hepatocytes, Cell Line, Tumor (PMID 36617552)
- [the compound affects mitotic cell cycle process] which results in increased G2/M transition of mitotic cell cycle, in Hepatocytes, Cell Line, Tumor (PMID 36617552)
- [the compound affects mitotic cell cycle process] which results in increased G2/M transition of mitotic cell cycle, in Hep G2 Cells (PMID 36617552)
- the compound affects mitotic cell cycle process, in Hepatocytes, Cell Line, Tumor (PMID 36617552)
- the compound affects mitotic cell cycle process, in Hep G2 Cells (PMID 36617552)
- the compound results in decreased protein myristoylation, in Hepatocytes, Cell Line, Tumor, Intracellular Space (PMID 36617552)
- [the compound results in decreased protein myristoylation] which results in decreased myristoylation of HPCAL1 protein, in Hepatocytes, Cell Line, Tumor, Intracellular Space (PMID 36617552)
- the compound results in decreased viral entry into host cell, in HEK293 Cells (PMID 33609497)

Compound: desloratadine (MeSH C121345)
